2-dehydro-3-deoxy-D-gluconate degradation in Haloferax volcanii (strain ATCC 29605 / DSM 3757 / JCM 8879 / NBRC 14742 / NCIMB 2012 / VKM B-1768 / DS2) (Halobacterium volcanii)

Class: Carbohydrate acid metabolism

Sub-pathway: D-glyceraldehyde 3-phosphate and pyruvate from 2-dehydro-3-deoxy-D-gluconate
Step 1 of 2: 2-dehydro-3-deoxygluconokinase/2-dehydro-3-deoxygalactonokinase, gene kdgK1 (HVO_0549), UniProt D4GSE6, EC 2.7.1.178
  2-dehydro-3-deoxy-D-gluconate + ATP => 2-dehydro-3-deoxy-6-phospho-D-gluconate + ADP + H(+) [RHEA:14797] PMID:25287957
  2-dehydro-3-deoxy-D-galactonate + ATP => 2-dehydro-3-deoxy-6-phospho-D-galactonate + ADP + H(+) [RHEA:16525] PMID:25287957
  Function: Involved in the degradation of glucose via the semi-phosphorylative Entner-Doudoroff pathway. Catalyzes the phosphorylation of 2-keto-3-deoxygluconate (KDG) to produce 2-keto-3-deoxy-6-phosphogluconate (KDPG). Also catalyzes efficiently the phosphorylation of 2-keto-3-deoxygalactonate (KDGal) to 2-keto-3-deoxy-6-phosphogalactonate (KDPGal).
  Evidence for the pathway: curator inference
